C21-Steroid hormone metabolism in Arabidopsis thaliana
Subsystem of OptFlux repository model AraGEM, a genome-scale metabolic model of Arabidopsis thaliana. It holds 3 reactions and 1 gene.

- Cortisol + NAD+ → Cortisone + NADH + H+_c in the cytosol. short-chain dehydrogenase/reductase (SDR) family protein (EC 1.1.1.146), encoded by HSD2 [AT3G47350].
- Corticosterone + NAD+ → 11-Dehydrocorticosterone + NADH + H+_c in the cytosol. short-chain dehydrogenase/reductase (SDR) family protein (EC 1.1.1.146), encoded by HSD2 [AT3G47350].
- Tetrahydrocorticosterone + NAD+ → 3alpha,21-Dihydroxy-5beta-pregnane-11,20-dione + NADH + H+_c in the cytosol. short-chain dehydrogenase/reductase (SDR) family protein (EC 1.1.1.146), encoded by HSD2 [AT3G47350].